PURA (purine-rich element binding protein A)
Signalling relations curated in SPIKE. Organism: Homo sapiens.

Interacts with: CNBP (Y2H) [PMID 17145710, 17353931]; RB1 [PMID 7592647]